EC 2.1.1.28: phenylethanolamine N-methyltransferase

Other names: noradrenaline N-methyltransferase
Class: Transferases (EC 2.-.-.-) > Transferring one-carbon groups (EC 2.1.-.-) > Methyltransferases (EC 2.1.1.-)
Reaction catalysed:
- phenylethanolamine + S-adenosyl-L-methionine = N-methylphenylethanolamine + S-adenosyl-L-homocysteine + H(+)
Rhea reactions: phenylethanolamine + S-adenosyl-L-methionine = N-methylphenylethanolamine + S-adenosyl-L-homocysteine + H(+) (RHEA:12176); (R)-noradrenaline + S-adenosyl-L-methionine = (R)-adrenaline + S-adenosyl-L-homocysteine + H(+) (RHEA:25269)
Comments:
- Acts on various phenylethanolamines; converts noradrenaline into adrenaline.
Pathways recorded on its proteins:
- Catecholamine biosynthesis; (R)-adrenaline biosynthesis; (R)-adrenaline from (R)-noradrenaline (6)

Swiss-Prot proteins (6 in 6 organisms):
- Bos taurus (Bovine): PNMT (P10938)
- Homo sapiens (Human): PNMT (P11086)
- Macaca mulatta (Rhesus macaque): PNMT (A0A5F8AH41)
- Mus musculus (Mouse): Pnmt (P40935)
- Rattus norvegicus (Rat): Pnmt (P10937)
- Sus scrofa (Pig): PNMT (Q06AU9)
